Regulon: KNAT7 regulon
Species: Arabidopsis thaliana
Database: AGRIS AtRegNet
Regulator gene: AT1G62990, homeobox knotted-like protein

Repressed targets (1):
- REV (AT5G60690), Homeobox-leucine zipper family protein / lipid-binding START domain-containing protein: direct, Yuanyuan et al. 2014, PMID 25490916

Targets with no stated sign (2):
- PHB (AT2G34710), Homeobox-leucine zipper family protein / lipid-binding START domain-containing protein: direct, Taylor-Teeples et al. 2014, PMID 25533953
- PGSIP3 (AT4G33330), plant glycogenin-like starch initiation protein 3: direct, Taylor-Teeples et al. 2014, PMID 25533953
